Gene network screening of bladder cancer via modular analysis
Gene network screening of bladder cancer via modular analysis. Xiaodong Li, et al. Transl Cancer Res. 2021 Feb;10(2):1043-1052. PMC8798099, F4

Kyoto Encyclopedia of Genes and Genomes (KEGG) pathway of bladder cancer.

Text mining of the figure suggests these Homo sapiens genes: KMO, POR, DAP, BRCA2, TERT, COPD, COMP
